Category: Proteomics identification (part 1 of 5)
Organism: Homo sapiens
Source: UniProt keyword, keyword

Members (17476):
-  CXorf49B, 2, A1BG, A1CF, A2M, A2ML1, A4GALT, A4GNT, A6NNC1, A8MVJ9, A8MVM7, A8MWL6, AAAS, AACS, AADAC, AADACL2, AADAT, AAGAB, AAK1, AAMDC, AAMP, AANAT, AAR2, AARD, AARS1, AARS2, AARSD1, AASDH, AASDHPPT, AASS, AATF, AATK, ABAT, ABCA1, ABCA12, ABCA13, ABCA2, ABCA3, ABCA4, ABCA5, ABCA6, ABCA7, ABCA8, ABCA9, ABCB1, ABCB10, ABCB11, ABCB4, ABCB5, ABCB6
- ABCB7, ABCB8, ABCB9, ABCC1, ABCC10, ABCC11, ABCC12, ABCC2, ABCC3, ABCC4, ABCC5, ABCC6, ABCC8, ABCC9, ABCD1, ABCD2, ABCD3, ABCD4, ABCE1, ABCF1, ABCF2, ABCF3, ABCG1, ABCG2, ABCG4, ABCG5, ABCG8, ABHD1, ABHD10, ABHD11, ABHD12, ABHD12B, ABHD13, ABHD14A, ABHD14B, ABHD15, ABHD16A, ABHD16B, ABHD17A, ABHD17B, ABHD17C, ABHD18, ABHD2, ABHD3, ABHD4, ABHD5, ABHD6, ABHD8, ABI1, ABI2
- ABI3, ABI3BP, ABITRAM, ABL1, ABL2, ABLIM1, ABLIM2, ABLIM3, ABO, ABR, ABRA, ABRACL, ABRAXAS1, ABRAXAS2, ABT1, ABTB1, ABTB2, ABTB3, ACAA1, ACAA2, ACACA, ACACB, ACAD10, ACAD11, ACAD8, ACAD9, ACADL, ACADM, ACADS, ACADSB, ACADVL, ACAN, ACAP1, ACAP2, ACAP3, ACAT1, ACAT2, ACBD3, ACBD4, ACBD5, ACBD6, ACBD7, ACCS, ACCSL, ACD, ACE, ACE2, ACER1, ACER3, ACHE
- ACIN1, ACKR1, ACKR2, ACKR3, ACKR4, ACLY, ACMSD, ACO1, ACO2, ACOD1, ACOT1, ACOT11, ACOT12, ACOT13, ACOT2, ACOT4, ACOT7, ACOT7L, ACOT8, ACOT9, ACOX1, ACOX2, ACOX3, ACP1, ACP2, ACP3, ACP4, ACP5, ACP6, ACP7, ACR, ACRBP, ACRV1, ACSBG1, ACSBG2, ACSF2, ACSF3, ACSL1, ACSL3, ACSL4, ACSL5, ACSL6, ACSM1, ACSM2A, ACSM2B, ACSM3, ACSM4, ACSM5, ACSM6, ACSS1
- ACSS2, ACSS3, ACTA1, ACTA2, ACTB, ACTBL2, ACTC1, ACTG1, ACTG2, ACTL10, ACTL6A, ACTL6B, ACTL7A, ACTL7B, ACTL8, ACTL9, ACTMAP, ACTN1, ACTN2, ACTN3, ACTN4, ACTR10, ACTR1A, ACTR1B, ACTR2, ACTR3, ACTR3B, ACTR3C, ACTR5, ACTR6, ACTR8, ACTRT1, ACTRT2, ACTRT3, ACVR1, ACVR1B, ACVR1C, ACVR2A, ACVR2B, ACVRL1, ACY1, ACY3, ACYP1, ACYP2, ADA, ADA2, ADAD1, ADAD2, ADAM10, ADAM11
- ADAM12, ADAM15, ADAM17, ADAM18, ADAM19, ADAM2, ADAM21, ADAM22, ADAM23, ADAM28, ADAM29, ADAM30, ADAM32, ADAM33, ADAM7, ADAM8, ADAM9, ADAMDEC1, ADAMTS1, ADAMTS12, ADAMTS13, ADAMTS14, ADAMTS15, ADAMTS16, ADAMTS17, ADAMTS19, ADAMTS2, ADAMTS20, ADAMTS3, ADAMTS4, ADAMTS5, ADAMTS6, ADAMTS7, ADAMTS8, ADAMTS9, ADAMTSL1, ADAMTSL2, ADAMTSL3, ADAMTSL4, ADAMTSL5, ADAP1, ADAP2, ADAR, ADARB1, ADARB2, ADAT1, ADAT2, ADAT3, ADCK1, ADCK2
- ADCK5, ADCY1, ADCY10, ADCY2, ADCY3, ADCY4, ADCY5, ADCY6, ADCY7, ADCY8, ADCY9, ADCYAP1, ADCYAP1R1, ADD1, ADD2, ADD3, ADGB, ADGRA1, ADGRA2, ADGRA3, ADGRB1, ADGRB2, ADGRB3, ADGRD1, ADGRE1, ADGRE2, ADGRE3, ADGRE5, ADGRF1, ADGRF4, ADGRF5, ADGRG1, ADGRG2, ADGRG3, ADGRG5, ADGRG6, ADGRG7, ADGRL1, ADGRL2, ADGRL3, ADGRL4, ADGRV1, ADH1A, ADH1B, ADH1C, ADH4, ADH5, ADH6, ADH7, ADHFE1
- ADI1, ADIPOQ, ADIPOR1, ADIPOR2, ADIRF, ADISSP, ADK, ADM, ADNP, ADNP2, ADO, ADORA1, ADORA2A, ADORA2B, ADPGK, ADPRH, ADPRHL1, ADPRM, ADPRS, ADRA1A, ADRA1B, ADRA2A, ADRA2B, ADRA2C, ADRB1, ADRB2, ADRM1, ADSL, ADSS1, ADSS2, ADTRP, AEBP1, AEBP2, AEN, AFAP1, AFAP1L1, AFAP1L2, AFDN, AFF1, AFF2, AFF3, AFF4, AFG1L, AFG2A, AFG2B, AFG3L2, AFM, AFMID, AFP, AFTPH
- AGA, AGAP1, AGAP2, AGAP3, AGBL1, AGBL4, AGBL5, AGER, AGFG1, AGFG2, AGGF1, AGK, AGL, AGMAT, AGMO, AGO1, AGO2, AGO3, AGO4, AGPAT1, AGPAT2, AGPAT3, AGPAT4, AGPAT5, AGPS, AGR2, AGR3, AGRN, AGRP, AGT, AGTPBP1, AGTR1, AGTR2, AGTRAP, AGXT, AGXT2, AHCTF1, AHCY, AHCYL1, AHCYL2, AHDC1, AHI1, AHNAK, AHNAK2, AHR, AHRR, AHSA1, AHSG, AHSP, AICDA
- AIDA, AIF1, AIF1L, AIFM1, AIFM2, AIFM3, AIG1, AIM2, AIMP1, AIMP2, AIP, AIPL1, AIRIM, AJAP1, AJM1, AJUBA, AK1, AK2, AK3, AK4, AK5, AK6, AK7, AK8, AK9, AKAIN1, AKAP1, AKAP10, AKAP11, AKAP12, AKAP13, AKAP14, AKAP17A, AKAP3, AKAP4, AKAP5, AKAP6, AKAP7, AKAP8, AKAP8L, AKAP9, AKIP1, AKIRIN1, AKIRIN2, AKNA, AKNAD1, AKR1A1, AKR1B1, AKR1B10, AKR1B15
- AKR1C1, AKR1C2, AKR1C3, AKR1C4, AKR1D1, AKR1E2, AKR7A2, AKR7A3, AKR7L, AKT1, AKT1S1, AKT2, AKT3, AKTIP, ALAD, ALAS1, ALAS2, ALB, ALCAM, ALDH16A1, ALDH18A1, ALDH1A1, ALDH1A2, ALDH1A3, ALDH1B1, ALDH1L1, ALDH1L2, ALDH2, ALDH3A1, ALDH3A2, ALDH3B1, ALDH4A1, ALDH5A1, ALDH6A1, ALDH7A1, ALDH8A1, ALDH9A1, ALDOA, ALDOB, ALDOC, ALG1, ALG10, ALG11, ALG12, ALG13, ALG14, ALG2, ALG3, ALG5, ALG6
- ALG8, ALG9, ALK, ALKAL1, ALKAL2, ALKBH1, ALKBH2, ALKBH3, ALKBH4, ALKBH5, ALKBH6, ALKBH7, ALKBH8, ALLC, ALMS1, ALOX12, ALOX12B, ALOX15, ALOX15B, ALOX5, ALOX5AP, ALOXE3, ALPG, ALPI, ALPK1, ALPK2, ALPK3, ALPL, ALPP, ALS2, ALS2CL, ALX1, ALX3, ALX4, ALYREF, AMACR, AMBN, AMBP, AMBRA1, AMD1, AMDHD1, AMDHD2, AMER1, AMER2, AMER3, AMFR, AMH, AMHR2, AMIGO1, AMIGO2
- AMIGO3, AMMECR1, AMMECR1L, AMN, AMN1, AMOT, AMOTL1, AMOTL2, AMPD1, AMPD2, AMPD3, AMPH, AMT, AMY2A, AMY2B, AMZ1, AMZ2, ANAPC1, ANAPC10, ANAPC11, ANAPC13, ANAPC15, ANAPC16, ANAPC2, ANAPC4, ANAPC5, ANAPC7, ANG, ANGEL1, ANGEL2, ANGPT1, ANGPT2, ANGPT4, ANGPTL1, ANGPTL2, ANGPTL3, ANGPTL4, ANGPTL5, ANGPTL6, ANGPTL7, ANGPTL8, ANHX, ANK1, ANK2, ANK3, ANKAR, ANKDD1A, ANKEF1, ANKFN1, ANKFY1
- ANKH, ANKHD1, ANKIB1, ANKK1, ANKLE1, ANKLE2, ANKMY1, ANKMY2, ANKRA2, ANKRD1, ANKRD10, ANKRD11, ANKRD12, ANKRD13A, ANKRD13B, ANKRD13C, ANKRD13D, ANKRD16, ANKRD17, ANKRD2, ANKRD20A12P, ANKRD20A5P, ANKRD22, ANKRD23, ANKRD24, ANKRD26, ANKRD26P1, ANKRD27, ANKRD28, ANKRD29, ANKRD30A, ANKRD31, ANKRD33B, ANKRD34A, ANKRD34B, ANKRD34C, ANKRD35, ANKRD36, ANKRD36C, ANKRD37, ANKRD39, ANKRD40, ANKRD42, ANKRD44, ANKRD45, ANKRD46, ANKRD49, ANKRD50, ANKRD52, ANKRD53
- ANKRD54, ANKRD6, ANKRD60, ANKRD63, ANKRD65, ANKRD66, ANKRD7, ANKRD9, ANKS1A, ANKS1B, ANKS3, ANKS4B, ANKS6, ANKZF1, ANLN, ANO1, ANO10, ANO2, ANO3, ANO4, ANO5, ANO6, ANO7, ANO8, ANO9, ANOS1, ANP32A, ANP32B, ANP32CP, ANP32D, ANP32E, ANPEP, ANTKMT, ANTXR1, ANTXR2, ANTXRL, ANXA1, ANXA10, ANXA11, ANXA13, ANXA2, ANXA2P2, ANXA2R, ANXA3, ANXA4, ANXA5, ANXA6, ANXA7, ANXA8, ANXA8L1
- ANXA9, AOAH, AOC1, AOC2, AOC3, AOPEP, AOX1, AP1AR, AP1B1, AP1G1, AP1G2, AP1M1, AP1M2, AP1S1, AP1S2, AP1S3, AP2A1, AP2A2, AP2B1, AP2M1, AP2S1, AP3B1, AP3B2, AP3D1, AP3M1, AP3M2, AP3S1, AP3S2, AP4B1, AP4E1, AP4M1, AP4S1, AP5B1, AP5M1, AP5S1, AP5Z1, APAF1, APBA1, APBA2, APBA3, APBB1, APBB1IP, APBB2, APBB3, APC, APC2, APCDD1, APCDD1L, APCS, APEH
- APEX1, APEX2, APH1A, APH1B, API5, APIP, APLF, APLN, APLNR, APLP1, APLP2, APMAP, APOA1, APOA2, APOA4, APOA5, APOB, APOBEC2, APOBEC3A, APOBEC3B, APOBEC3C, APOBEC3D, APOBEC3F, APOBEC3G, APOBEC3H, APOBEC4, APOBR, APOC1, APOC2, APOC3, APOC4, APOD, APOE, APOF, APOH, APOL1, APOL2, APOL3, APOL4, APOL6, APOLD1, APOM, APOO, APOOL, APP, APPBP2, APPL1, APPL2, APRT, APTX
- AQP1, AQP10, AQP11, AQP12B, AQP2, AQP3, AQP4, AQP5, AQP7, AQP8, AQP9, AQR, AR, ARAF, ARAP1, ARAP2, ARAP3, ARB2A, ARC, ARCN1, AREG, AREL1, ARF1, ARF3, ARF4, ARF5, ARF6, ARFGAP1, ARFGAP2, ARFGAP3, ARFGEF1, ARFGEF2, ARFGEF3, ARFIP1, ARFIP2, ARFRP1, ARG1, ARG2, ARGLU1, ARHGAP1, ARHGAP10, ARHGAP11A, ARHGAP12, ARHGAP15, ARHGAP17, ARHGAP18, ARHGAP19, ARHGAP20, ARHGAP21, ARHGAP22
- ARHGAP23, ARHGAP24, ARHGAP25, ARHGAP26, ARHGAP27, ARHGAP28, ARHGAP29, ARHGAP30, ARHGAP31, ARHGAP32, ARHGAP33, ARHGAP35, ARHGAP36, ARHGAP39, ARHGAP4, ARHGAP40, ARHGAP42, ARHGAP44, ARHGAP45, ARHGAP5, ARHGAP6, ARHGAP8, ARHGAP9, ARHGDIA, ARHGDIB, ARHGDIG, ARHGEF1, ARHGEF10, ARHGEF10L, ARHGEF11, ARHGEF12, ARHGEF15, ARHGEF16, ARHGEF17, ARHGEF18, ARHGEF19, ARHGEF2, ARHGEF25, ARHGEF26, ARHGEF28, ARHGEF3, ARHGEF33, ARHGEF35, ARHGEF37, ARHGEF38, ARHGEF39, ARHGEF4, ARHGEF40, ARHGEF5, ARHGEF6
- ARHGEF7, ARHGEF9, ARID1A, ARID1B, ARID2, ARID3A, ARID3B, ARID3C, ARID4A, ARID4B, ARID5A, ARID5B, ARIH1, ARIH2, ARK2C, ARK2N, ARL1, ARL10, ARL11, ARL13A, ARL13B, ARL14, ARL14EP, ARL14EPL, ARL15, ARL16, ARL17A, ARL2, ARL2BP, ARL3, ARL4A, ARL4C, ARL4D, ARL5A, ARL5B, ARL6, ARL6IP1, ARL6IP4, ARL6IP5, ARL6IP6, ARL8A, ARL8B, ARL9, ARLN, ARMC1, ARMC10, ARMC12, ARMC2, ARMC3, ARMC5
- ARMC6, ARMC7, ARMC8, ARMC9, ARMCX1, ARMCX2, ARMCX3, ARMCX4, ARMCX5, ARMCX6, ARMH1, ARMH2, ARMH3, ARMH4, ARMS2, ARMT1, ARNT, ARNT2, ARPC1A, ARPC1B, ARPC2, ARPC3, ARPC4, ARPC5, ARPC5L, ARPIN, ARPP19, ARPP21, ARR3, ARRB1, ARRB2, ARRDC1, ARRDC1-AS1, ARRDC2, ARRDC3, ARRDC4, ARRDC5, ARSA, ARSB, ARSD, ARSF, ARSG, ARSI, ARSJ, ARSK, ARSL, ART1, ART3, ART4, ART5
- ARV1, ARVCF, ARX, AS3MT, ASAH1, ASAH2, ASAP1, ASAP2, ASAP3, ASB1, ASB10, ASB11, ASB12, ASB13, ASB14, ASB15, ASB17, ASB2, ASB3, ASB4, ASB5, ASB6, ASB7, ASB8, ASB9, ASCC1, ASCC2, ASCC3, ASCL1, ASCL2, ASCL4, ASCL5, ASDURF, ASF1A, ASF1B, ASGR1, ASGR2, ASH1L, ASH2L, ASIC1, ASIC2, ASIC4, ASIP, ASL, ASMT, ASMTL, ASNS, ASNSD1, ASPA, ASPDH
- ASPG, ASPH, ASPHD1, ASPHD2, ASPM, ASPN, ASPRV1, ASPSCR1, ASRGL1, ASS1, ASTE1, ASTL, ASTN1, ASTN2, ASXL1, ASXL2, ASXL3, ASZ1, ATAD1, ATAD2, ATAD2B, ATAD3A, ATAD3B, ATAD3C, ATAD5, ATAT1, ATCAY, ATE1, ATF1, ATF2, ATF3, ATF4, ATF5, ATF6, ATF6B, ATF7, ATF7IP, ATF7IP2, ATG10, ATG101, ATG12, ATG13, ATG14, ATG16L1, ATG16L2, ATG2A, ATG2B, ATG3, ATG4A, ATG4B
- ATG4C, ATG4D, ATG5, ATG7, ATG9A, ATG9B, ATIC, ATL1, ATL2, ATL3, ATM, ATMIN, ATN1, ATOH1, ATOH8, ATOSA, ATOSB, ATOX1, ATP10A, ATP10B, ATP10D, ATP11A, ATP11B, ATP11C, ATP12A, ATP13A1, ATP13A2, ATP13A3, ATP13A4, ATP13A5, ATP1A1, ATP1A2, ATP1A3, ATP1A4, ATP1B1, ATP1B2, ATP1B3, ATP1B4, ATP23, ATP2A1, ATP2A2, ATP2A3, ATP2B1, ATP2B2, ATP2B3, ATP2B4, ATP2C1, ATP2C2, ATP4A, ATP4B
- ATP5F1A, ATP5F1B, ATP5F1C, ATP5F1D, ATP5F1E, ATP5IF1, ATP5MC1, ATP5MC2, ATP5MC3, ATP5ME, ATP5MF, ATP5MG, ATP5MJ, ATP5MK, ATP5PB, ATP5PD, ATP5PF, ATP5PO, ATP6AP1, ATP6AP2, ATP6V0A1, ATP6V0A2, ATP6V0A4, ATP6V0B, ATP6V0C, ATP6V0D1, ATP6V0D2, ATP6V0E1, ATP6V0E2, ATP6V1A, ATP6V1B1, ATP6V1B2, ATP6V1C1, ATP6V1C2, ATP6V1D, ATP6V1E1, ATP6V1E2, ATP6V1F, ATP6V1G1, ATP6V1G2, ATP6V1G3, ATP6V1H, ATP7A, ATP7B, ATP8A1, ATP8A2, ATP8B1, ATP8B2, ATP8B3, ATP8B4
- ATP9A, ATP9B, ATPAF1, ATPAF2, ATPSCKMT, ATR, ATRAID, ATRIP, ATRN, ATRNL1, ATRX, ATXN1, ATXN10, ATXN1L, ATXN2, ATXN2L, ATXN3, ATXN3L, ATXN7, ATXN7L1, ATXN7L2, ATXN7L3, ATXN7L3B, AUH, AUNIP, AUP1, AURKA, AURKAIP1, AURKB, AURKC, AUTS2, AVEN, AVIL, AVL9, AVP, AVPI1, AVPR1A, AVPR1B, AVPR2, AXDND1, AXIN1, AXIN2, AXL, AZGP1, AZI2, AZIN1, AZIN2, AZU1, B2M, B3GALNT1
- B3GALNT2, B3GALT1, B3GALT2, B3GALT4, B3GALT5, B3GALT6, B3GALT9, B3GAT1, B3GAT3, B3GLCT, B3GNT2, B3GNT3, B3GNT4, B3GNT5, B3GNT6, B3GNT7, B3GNT8, B3GNT9, B3GNTL1, B4GALNT1, B4GALNT2, B4GALNT3, B4GALNT4, B4GALT1, B4GALT2, B4GALT3, B4GALT4, B4GALT5, B4GALT6, B4GALT7, B4GAT1, B9D1, B9D2, BAALC, BAAT, BABAM1, BABAM2, BACC1, BACE1, BACE2, BACH1, BACH2, BAD, BAG1, BAG2, BAG3, BAG4, BAG5, BAG6, BAHCC1
- BAHD1, BAIAP2, BAIAP2L1, BAIAP2L2, BAIAP3, BAK1, BAMBI, BANF1, BANF2, BANK1, BANP, BAP1, BARD1, BARHL1, BARHL2, BARX1, BARX2, BASP1, BATF, BATF2, BATF3, BAX, BAZ1A, BAZ1B, BAZ2A, BAZ2B, BBC3, BBIP1, BBLN, BBOF1, BBOX1, BBS1, BBS10, BBS12, BBS2, BBS4, BBS5, BBS7, BBS9, BBX, BCAM, BCAN, BCAP29, BCAP31, BCAR1, BCAR3, BCAS1, BCAS2, BCAS3, BCAS4
- BCAT1, BCAT2, BCCIP, BCDIN3D, BCHE, BCKDHA, BCKDHB, BCKDK, BCL10, BCL11A, BCL11B, BCL2, BCL2A1, BCL2L1, BCL2L10, BCL2L11, BCL2L12, BCL2L13, BCL2L14, BCL2L15, BCL2L2, BCL3, BCL6, BCL6B, BCL7A, BCL7B, BCL7C, BCL9, BCL9L, BCLAF1, BCLAF3, BCO1, BCO2, BCOR, BCORL1, BCR, BCS1L, BDH1, BDH2, BDKRB2, BDNF, BDP1, BEAN1, BECN1, BEGAIN, BEND2, BEND3, BEND4, BEND5, BEND6
- BEND7, BEST1, BEST2, BEST3, BEST4, BET1, BET1L, BEX1, BEX2, BEX3, BEX4, BEX5, BFAR, BFSP1, BFSP2, BGLAP, BGN, BHLHA15, BHLHE22, BHLHE23, BHLHE40, BHLHE41, BHMT, BHMT2, BICC1, BICD1, BICD2, BICDL1, BICDL2, BICRA, BICRAL, BID, BIK, BIN1, BIN2, BIN3, BIRC2, BIRC3, BIRC5, BIRC6, BIRC7, BIRC8, BIVM, BLK, BLM, BLMH, BLNK, BLOC1S1, BLOC1S2, BLOC1S3
- BLOC1S4, BLOC1S5, BLOC1S6, BLTP1, BLTP2, BLTP3A, BLTP3B, BLVRA, BLVRB, BLZF1, BMAL1, BMAL2, BMERB1, BMF, BMI1, BMP1, BMP10, BMP15, BMP2, BMP2K, BMP3, BMP4, BMP5, BMP6, BMP7, BMP8B, BMPER, BMPR1A, BMPR1B, BMPR2, BMS1, BMX, BNC1, BNC2, BNIP1, BNIP2, BNIP3, BNIP3L, BNIP5, BNIPL, BOC, BOD1, BOD1L1, BOD1L2, BOK, BOLA1, BOLA2, BOLA3, BOLL, BOP1
- BORA, BORCS5, BORCS6, BORCS7, BORCS8, BPGM, BPHL, BPI, BPIFA1, BPIFA2, BPIFA3, BPIFB1, BPIFB2, BPIFB3, BPIFB4, BPIFB6, BPIFC, BPNT1, BPNT2, BPTF, BRAF, BRAP, BRAT1, BRCA1, BRCA2, BRCC3, BRD1, BRD10, BRD2, BRD3, BRD3OS, BRD4, BRD7, BRD8, BRD9, BRDT, BRF1, BRF2, BRI3, BRI3BP, BRICD5, BRINP1, BRINP2, BRINP3, BRIP1, BRIX1, BRK1, BRME1, BRMS1, BRMS1L
- BROX, BRPF1, BRPF3, BRSK1, BRSK2, BRWD1, BRWD3, BSCL2, BSDC1, BSG, BSN, BSND, BSPH1, BSPRY, BST1, BST2, BSX, BTAF1, BTBD1, BTBD10, BTBD16, BTBD17, BTBD18, BTBD19, BTBD2, BTBD3, BTBD6, BTBD7, BTBD8, BTBD9, BTC, BTD, BTF3, BTF3L4, BTG1, BTG2, BTG3, BTG4, BTK, BTLA, BTN1A1, BTN2A1, BTN2A2, BTN3A1, BTN3A2, BTN3A3, BTNL3, BTNL8, BTNL9, BTRC
- BUB1, BUB1B, BUB3, BUD13, BUD23, BUD31, BYSL, BZW1, BZW2, C10orf105, C10orf120, C10orf53, C10orf62, C10orf67, C10orf90, C11orf16, C11orf24, C11orf42, C11orf52, C11orf54, C11orf68, C11orf86, C11orf87, C11orf91, C11orf96, C11orf98, C12orf42, C12orf57, C12orf60, C12orf71, C13orf46, C14orf119, C14orf93, C15orf39, C15orf40, C15orf61, C15orf62, C16orf46, C16orf54, C16orf74, C16orf78, C16orf82, C16orf86, C16orf87, C16orf89, C16orf95, C16orf96, C17orf100, C17orf107, C17orf113
- C17orf50, C17orf58, C17orf75, C18orf21, C18orf32, C18orf63, C19orf12, C19orf18, C19orf25, C19orf44, C19orf47, C19orf53, C19orf81, C19orf84, C1D, C1GALT1, C1GALT1C1, C1GALT1C1L, C1QA, C1QB, C1QBP, C1QC, C1QL1, C1QL2, C1QL3, C1QL4, C1QTNF1, C1QTNF12, C1QTNF2, C1QTNF3, C1QTNF4, C1QTNF5, C1QTNF6, C1QTNF7, C1QTNF8, C1QTNF9, C1QTNF9B, C1R, C1RL, C1S, C1orf115, C1orf122, C1orf159, C1orf162, C1orf174, C1orf185, C1orf198, C1orf202, C1orf21, C1orf210
- C1orf216, C1orf226, C1orf43, C1orf50, C1orf52, C1orf53, C1orf54, C1orf74, C1orf87, C1orf94, C2, C20orf144, C20orf204, C20orf96, C21orf58, C22orf15, C22orf39, C2CD2, C2CD2L, C2CD3, C2CD4A, C2CD4B, C2CD4C, C2CD4D, C2CD5, C2CD6, C2orf15, C2orf42, C2orf49, C2orf68, C2orf69, C2orf72, C2orf74, C2orf76, C2orf81, C2orf88, C3, C3AR1, C3orf18, C3orf20, C3orf33, C3orf38, C3orf62, C3orf70, C3orf80, C3orf85, C4A, C4B, C4BPA, C4BPB
- C4orf17, C4orf33, C4orf36, C4orf46, C4orf51, C4orf54, C5, C5AR1, C5AR2, C5orf22, C5orf24, C5orf34, C5orf46, C5orf47, C5orf52, C5orf58, C5orf63, C6, C6orf118, C6orf120, C6orf132, C6orf136, C6orf141, C6orf15, C6orf163, C6orf47, C6orf62, C6orf89, C7, C7orf25, C7orf57, C8A, C8B, C8G, C8orf33, C8orf34, C8orf48, C8orf58, C8orf74, C8orf76, C8orf82, C8orf88, C9, C9JQL5, C9orf152, C9orf40, C9orf72, C9orf78, C9orf85, CA1
- CA10, CA11, CA12, CA13, CA14, CA2, CA3, CA4, CA5A, CA5B, CA5BP1, CA6, CA7, CA8, CA9, CAAP1, CAB39, CAB39L, CABCOCO1, CABIN1, CABLES1, CABLES2, CABP1, CABP2, CABP4, CABP5, CABS1, CABYR, CACFD1, CACHD1, CACNA1A, CACNA1B, CACNA1C, CACNA1D, CACNA1E, CACNA1F, CACNA1G, CACNA1H, CACNA1I, CACNA1S, CACNA2D1, CACNA2D2, CACNA2D3, CACNA2D4, CACNB1, CACNB2, CACNB3, CACNB4, CACNG1, CACNG2
- CACNG3, CACNG4, CACNG5, CACNG6, CACNG7, CACNG8, CACTIN, CACUL1, CACYBP, CAD, CADM1, CADM2, CADM3, CADM4, CADPS, CADPS2, CAGE1, CALB1, CALB2, CALCA, CALCB, CALCOCO1, CALCOCO2, CALCR, CALCRL, CALD1, CALHM2, CALHM4, CALHM5, CALHM6, CALML3, CALML4, CALML5, CALR, CALR3, CALU, CALY, CAMK1, CAMK1D, CAMK1G, CAMK2A, CAMK2B, CAMK2D, CAMK2G, CAMK2N1, CAMK2N2, CAMK4, CAMKK1, CAMKK2, CAMKMT
- CAMKV, CAMLG, CAMP, CAMSAP1, CAMSAP2, CAMSAP3, CAMTA1, CAMTA2, CAND1, CAND2, CANT1, CANX, CAP1, CAP2, CAPG, CAPN1, CAPN10, CAPN11, CAPN12, CAPN13, CAPN14, CAPN15, CAPN2, CAPN3, CAPN5, CAPN6, CAPN7, CAPN8, CAPN9, CAPNS1, CAPNS2, CAPRIN1, CAPRIN2, CAPS, CAPS2, CAPSL, CAPZA1, CAPZA2, CAPZA3, CAPZB, CARD10, CARD11, CARD14, CARD16, CARD17P, CARD18, CARD19, CARD6, CARD8, CARD9
- CARF, CARHSP1, CARM1, CARMIL1, CARMIL2, CARMIL3, CARNMT1, CARNS1, CARS1, CARS2, CARTPT, CASC3, CASD1, CASK, CASKIN1, CASKIN2, CASP1, CASP10, CASP14, CASP2, CASP3, CASP4, CASP5, CASP6, CASP7, CASP8, CASP8AP2, CASP9, CASQ1, CASQ2, CASR, CASS4, CAST, CASTOR1, CASTOR2, CASZ1, CAT, CATIP, CATSPER1, CATSPER2, CATSPER3, CATSPER4, CATSPERB, CATSPERD, CATSPERE, CATSPERG, CATSPERZ, CAV1, CAV2, CAV3
- CAVIN1, CAVIN2, CAVIN3, CAVIN4, CBARP, CBFA2T2, CBFA2T3, CBFB, CBL, CBLB, CBLC, CBLIF, CBLL1, CBLN1, CBLN2, CBLN3, CBLN4, CBR1, CBR3, CBR4, CBS, CBX1, CBX2, CBX3, CBX4, CBX5, CBX6, CBX7, CBX8, CBY1, CBY2, CBY3, CC2D1A, CC2D1B, CC2D2A, CC2D2B, CCAR1, CCAR2, CCBE1, CCDC102A, CCDC102B, CCDC106, CCDC107, CCDC110, CCDC112, CCDC116, CCDC117, CCDC12, CCDC120, CCDC121
- CCDC122, CCDC124, CCDC125, CCDC126, CCDC127, CCDC13, CCDC134, CCDC136, CCDC137, CCDC138, CCDC14, CCDC141, CCDC142, CCDC146, CCDC148, CCDC149, CCDC15, CCDC150, CCDC152, CCDC154, CCDC157, CCDC158, CCDC159, CCDC160, CCDC166, CCDC167, CCDC168, CCDC17, CCDC170, CCDC171, CCDC172, CCDC174, CCDC175, CCDC177, CCDC178, CCDC18, CCDC180, CCDC181, CCDC182, CCDC183, CCDC184, CCDC185, CCDC186, CCDC187, CCDC188, CCDC191, CCDC192, CCDC196, CCDC198, CCDC200
- CCDC22, CCDC25, CCDC27, CCDC28A, CCDC28B, CCDC3, CCDC30, CCDC32, CCDC33, CCDC34, CCDC38, CCDC39, CCDC40, CCDC42, CCDC43, CCDC47, CCDC50, CCDC51, CCDC54, CCDC57, CCDC59, CCDC6, CCDC60, CCDC61, CCDC62, CCDC63, CCDC65, CCDC66, CCDC68, CCDC69, CCDC7, CCDC71, CCDC71L, CCDC73, CCDC74A, CCDC74B, CCDC77, CCDC78, CCDC8, CCDC80, CCDC81, CCDC82, CCDC83, CCDC85A, CCDC85B, CCDC85C, CCDC86, CCDC87, CCDC88A, CCDC88B
- CCDC88C, CCDC89, CCDC9, CCDC90B, CCDC91, CCDC92, CCDC92B, CCDC93, CCDC97, CCDC9B, CCER1, CCER2, CCHCR1, CCIN, CCK, CCKAR, CCKBR, CCL1, CCL13, CCL14, CCL15, CCL16, CCL17, CCL18, CCL19, CCL2, CCL20, CCL21, CCL22, CCL23, CCL24, CCL25, CCL27, CCL28, CCL3, CCL3L1, CCL4, CCL4L1, CCL5, CCL7, CCL8, CCM2, CCM2L, CCN1, CCN2, CCN3, CCN4, CCN5, CCN6, CCNA1
- CCNA2, CCNB1, CCNB1IP1, CCNB2, CCNB3, CCNC, CCND1, CCND2, CCND3, CCNDBP1, CCNE1, CCNE2, CCNF, CCNG1, CCNG2, CCNH, CCNI, CCNI2, CCNJ, CCNJL, CCNK, CCNL1, CCNL2, CCNO, CCNQ, CCNT1, CCNT2, CCNY, CCNYL1, CCP110, CCPG1, CCR1, CCR10, CCR2, CCR3, CCR4, CCR5, CCR6, CCR7, CCR8, CCRL2, CCS, CCSAP, CCSER1, CCSER2, CCT2, CCT3, CCT4, CCT5, CCT6A
- CCT6B, CCT7, CCT8, CCT8L2, CD101, CD109, CD14, CD151, CD160, CD163, CD163L1, CD164, CD177, CD180, CD19, CD1A, CD1B, CD1C, CD1D, CD1E, CD2, CD200, CD200R1, CD207, CD209, CD22, CD226, CD24, CD244, CD247, CD248, CD27, CD274, CD276, CD28, CD2AP, CD2BP2, CD300A, CD300C, CD300E, CD300LB, CD300LF, CD300LG, CD302, CD320, CD33, CD34, CD36, CD37, CD38
- CD3D, CD3E, CD3G, CD4, CD40, CD40LG, CD44, CD46, CD47, CD48, CD5, CD53, CD55, CD58, CD59, CD5L, CD6, CD63, CD68, CD69, CD7, CD70, CD72, CD74, CD79A, CD79B, CD80, CD81, CD82, CD83, CD84, CD86, CD8A, CD9, CD93, CD96, CD99, CD99L2, CDA, CDADC1, CDAN1, CDC123, CDC14A, CDC14B, CDC14C, CDC16, CDC20, CDC20B, CDC23, CDC25A
- CDC25B, CDC25C, CDC26, CDC27, CDC34, CDC37, CDC37L1, CDC40, CDC42, CDC42BPA, CDC42BPB, CDC42BPG, CDC42EP1, CDC42EP2, CDC42EP3, CDC42EP4, CDC42EP5, CDC42SE1, CDC42SE2, CDC45, CDC5L, CDC6, CDC7, CDC73, CDCA2, CDCA3, CDCA4, CDCA5, CDCA7, CDCA7L, CDCA8, CDCP1, CDH1, CDH10, CDH11, CDH12, CDH13, CDH15, CDH16, CDH17, CDH18, CDH19, CDH2, CDH20, CDH22, CDH23, CDH24, CDH26, CDH3, CDH4
- CDH5, CDH6, CDH7, CDH8, CDH9, CDHR1, CDHR2, CDHR3, CDHR4, CDHR5, CDIN1, CDIP1, CDIPT, CDIPTOSP, CDK1, CDK10, CDK11A, CDK11B, CDK12, CDK13, CDK14, CDK15, CDK16, CDK17, CDK18, CDK19, CDK2, CDK20, CDK2AP1, CDK2AP2, CDK3, CDK4, CDK5, CDK5R1, CDK5R2, CDK5RAP1, CDK5RAP2, CDK5RAP3, CDK6, CDK7, CDK8, CDK9, CDKAL1, CDKL1, CDKL2, CDKL3, CDKL5, CDKN1A, CDKN1B, CDKN1C
- CDKN2A, CDKN2AIP, CDKN2AIPNL, CDKN2B, CDKN2C, CDKN2D, CDKN3, CDNF, CDO1, CDON, CDPF1, CDR2, CDR2L, CDRT15, CDRT15L2, CDS1, CDS2, CDSN, CDT1, CDV3, CDX1, CDX2, CDYL, CDYL2, CEACAM1, CEACAM20, CEACAM21, CEACAM3, CEACAM4, CEACAM5, CEACAM6, CEACAM7, CEACAM8, CEBPA, CEBPB, CEBPD, CEBPE, CEBPG, CEBPZ, CEBPZOS, CECR2, CEFIP, CEL, CELA1, CELA2A, CELA2B, CELA3A, CELA3B, CELF1, CELF2
- CELF3, CELF4, CELF5, CELF6, CELSR1, CELSR2, CELSR3, CEMIP, CEMIP2, CENATAC, CEND1, CENPA, CENPB, CENPC, CENPE, CENPF, CENPH, CENPI, CENPK, CENPL, CENPM, CENPN, CENPO, CENPP, CENPQ, CENPS, CENPT, CENPU, CENPV, CENPVL3, CENPW, CENPX, CEP104, CEP112, CEP120, CEP126, CEP128, CEP131, CEP135, CEP15, CEP152, CEP162, CEP164, CEP170, CEP170B, CEP170P1, CEP19, CEP192, CEP20, CEP250
- CEP290, CEP295, CEP295NL, CEP350, CEP41, CEP43, CEP44, CEP55, CEP57, CEP57L1, CEP63, CEP68, CEP70, CEP72, CEP76, CEP78, CEP83, CEP85, CEP85L, CEP89, CEP95, CEP97, CEPT1, CER1, CERCAM, CERK, CERKL, CERS1, CERS2, CERS3, CERS4, CERS5, CERS6, CERT1, CES1, CES1P1, CES2, CES3, CES4A, CES5A, CETN1, CETN2, CETN3, CETP, CFAP100, CFAP107, CFAP119, CFAP126, CFAP141, CFAP144
- CFAP144P1, CFAP157, CFAP161, CFAP184, CFAP20, CFAP206, CFAP210, CFAP221, CFAP251, CFAP263, CFAP276, CFAP298, CFAP299, CFAP300, CFAP337, CFAP36, CFAP410, CFAP418, CFAP43, CFAP44, CFAP45, CFAP46, CFAP47, CFAP52, CFAP53, CFAP54, CFAP57, CFAP58, CFAP61, CFAP65, CFAP68, CFAP69, CFAP70, CFAP73, CFAP74, CFAP77, CFAP90, CFAP91, CFAP92, CFAP95, CFAP96, CFAP97, CFAP97D1, CFAP99, CFB, CFD, CFDP1, CFH, CFHR1, CFHR2
- CFHR3, CFHR4, CFHR5, CFI, CFL1, CFL2, CFLAR, CFP, CFTR, CGA, CGAS, CGB8, CGGBP1, CGN, CGNL1, CGREF1, CGRRF1, CHAC1, CHAC2, CHAD, CHADL, CHAF1A, CHAF1B, CHAMP1, CHAT, CHCHD1, CHCHD10, CHCHD2, CHCHD3, CHCHD4, CHCHD5, CHCHD6, CHCHD7, CHCT1, CHD1, CHD1L, CHD2, CHD3, CHD4, CHD5, CHD6, CHD7, CHD8, CHD9, CHD9NB, CHDH, CHEK1, CHEK2, CHERP, CHFR
- CHGA, CHGB, CHI3L1, CHI3L2, CHIA, CHIC1, CHIC2, CHID1, CHIT1, CHKA, CHKB, CHL1, CHLSN, CHM, CHML, CHMP1A, CHMP1B, CHMP2A, CHMP2B, CHMP3, CHMP4A, CHMP4B, CHMP4BP1, CHMP4C, CHMP5, CHMP6, CHMP7, CHN1, CHN2, CHODL, CHORDC1, CHP1, CHP2, CHPF, CHPF2, CHPT1, CHRAC1, CHRD, CHRDL1, CHRDL2, CHRM1, CHRM2, CHRM3, CHRM4, CHRNA1, CHRNA2, CHRNA3, CHRNA4, CHRNA5, CHRNA6
- CHRNA9, CHRNB2, CHRNB4, CHST1, CHST10, CHST11, CHST12, CHST13, CHST14, CHST15, CHST2, CHST3, CHST4, CHST5, CHST6, CHST7, CHST8, CHST9, CHSY1, CHSY3, CHTF18, CHTF8, CHTOP, CHUK, CHURC1, CIAO1, CIAO2A, CIAO2B, CIAO3, CIAPIN1, CIART, CIB1, CIB2, CIB3, CIB4, CIBAR1, CIBAR2, CIC, CIDEA, CIDEB, CIDEC, CIITA, CILK1, CILP, CILP2, CIMAP1A, CIMAP1B, CIMAP1C, CIMAP1D, CIMAP2
- CIMAP3, CIMIP1, CIMIP2A, CIMIP2B, CIMIP2C, CIMIP3, CIMIP4, CIMIP5, CIMIP6, CINP, CIP2A, CIPC, CIR1, CIRBP, CISD1, CISD2, CISD3, CISH, CIT, CITED1, CITED2, CITED4, CIZ1, CKAP2, CKAP2L, CKAP4, CKAP5, CKB, CKLF, CKM, CKMT1A, CKMT2, CKS1B, CKS2, CLASP1, CLASP2, CLASRP, CLBA1, CLC, CLCA1, CLCA2, CLCA4, CLCC1, CLCF1, CLCN1, CLCN2, CLCN3, CLCN4, CLCN5, CLCN6
- CLCN7, CLCNKA, CLCNKB, CLDN1, CLDN10, CLDN11, CLDN12, CLDN14, CLDN15, CLDN16, CLDN17, CLDN18, CLDN19, CLDN2, CLDN23, CLDN3, CLDN4, CLDN5, CLDN6, CLDN7, CLDN8, CLDN9, CLDND1, CLEC10A, CLEC11A, CLEC12A, CLEC14A, CLEC16A, CLEC17A, CLEC1A, CLEC1B, CLEC2A, CLEC2B, CLEC2D, CLEC2L, CLEC3A, CLEC3B, CLEC4A, CLEC4C, CLEC4D, CLEC4E, CLEC4G, CLEC4M, CLEC5A, CLEC7A, CLEC9A, CLECL1P, CLGN, CLIC1, CLIC2
- CLIC3, CLIC4, CLIC5, CLIC6, CLINT1, CLIP1, CLIP2, CLIP3, CLIP4, CLK1, CLK2, CLK3, CLK4, CLMN, CLMP, CLN3, CLN5, CLN6, CLN8, CLNK, CLNS1A, CLOCK, CLP1, CLPB, CLPP, CLPS, CLPTM1, CLPTM1L, CLPX, CLRN3, CLSPN, CLSTN1, CLSTN2, CLSTN3, CLTA, CLTB, CLTC, CLTCL1, CLTRN, CLU, CLUAP1, CLUH, CLUL1, CLVS1, CLVS2, CLXN, CLYBL, CMA1, CMAHP, CMAS
- CMBL, CMC1, CMC2, CMC4, CMIP, CMKLR1, CMPK1, CMPK2, CMSS1, CMTM1, CMTM2, CMTM3, CMTM4, CMTM5, CMTM6, CMTM7, CMTM8, CMTR1, CMTR2, CMYA5, CNBD1, CNBD2, CNBP, CNDP1, CNDP2, CNEP1R1, CNFN, CNGA1, CNGA3, CNGA4, CNGB1, CNIH1, CNIH2, CNIH3, CNIH4, CNKSR1, CNKSR2, CNKSR3, CNMD, CNN1, CNN2, CNN3, CNNM1, CNNM2, CNNM3, CNNM4, CNOT1, CNOT10, CNOT11, CNOT2
- CNOT3, CNOT4, CNOT6, CNOT6L, CNOT7, CNOT8, CNOT9, CNP, CNPPD1, CNPY1, CNPY2, CNPY3, CNPY4, CNR1, CNR2, CNRIP1, CNST, CNTFR, CNTLN, CNTN1, CNTN2, CNTN3, CNTN4, CNTN5, CNTN6, CNTNAP1, CNTNAP2, CNTNAP3, CNTNAP3B, CNTNAP4, CNTNAP5, CNTRL, CNTROB, COA1, COA3, COA4, COA5, COA6, COA7, COA8, COASY, COBL, COBLL1, COCH, COG1, COG2, COG3, COG4, COG5, COG6
- COG7, COG8, COIL, COL10A1, COL11A1, COL11A2, COL12A1, COL13A1, COL14A1, COL15A1, COL16A1, COL17A1, COL18A1, COL19A1, COL1A1, COL1A2, COL20A1, COL21A1, COL22A1, COL23A1, COL24A1, COL25A1, COL26A1, COL27A1, COL28A1, COL2A1, COL3A1, COL4A1, COL4A2, COL4A3, COL4A4, COL4A5, COL4A6, COL5A1, COL5A2, COL5A3, COL6A1, COL6A2, COL6A3, COL6A5, COL6A6, COL7A1, COL8A1, COL8A2, COL9A1, COL9A2, COL9A3, COLEC10, COLEC11, COLEC12
- COLGALT1, COLGALT2, COLQ, COMMD1, COMMD10, COMMD2, COMMD3, COMMD4, COMMD5, COMMD6, COMMD7, COMMD8, COMMD9, COMP, COMT, COMTD1, COP1, COPA, COPB1, COPB2, COPE, COPG1, COPG2, COPRS, COPS2, COPS3, COPS4, COPS5, COPS6, COPS7A, COPS7B, COPS8, COPS9, COPZ1, COPZ2, COQ10A, COQ10B, COQ2, COQ3, COQ4, COQ5, COQ6, COQ7, COQ8A, COQ8B, COQ9, CORIN, CORO1A, CORO1B, CORO1C
- CORO2A, CORO2B, CORO6, CORO7, CORT, COTL1, COX10, COX11, COX14, COX15, COX16, COX17, COX18, COX19, COX20, COX4I1, COX4I2, COX5A, COX5B, COX6A1, COX6A2, COX6B1, COX6C, COX7A1, COX7A2, COX7A2L, COX7B, COX7B2, COX7C, COX8A, COX8C, CP, CPA1, CPA2, CPA3, CPA4, CPA5, CPA6, CPAMD8, CPAP, CPB1, CPB2, CPD, CPE, CPEB1, CPEB2, CPEB3, CPEB4, CPED1, CPLANE1
- CPLANE2, CPLX1, CPLX2, CPLX3, CPLX4, CPM, CPN1, CPN2, CPNE1, CPNE2, CPNE3, CPNE4, CPNE5, CPNE6, CPNE7, CPNE8, CPNE9, CPO, CPOX, CPPED1, CPQ, CPS1, CPSF1, CPSF2, CPSF3, CPSF4, CPSF6, CPSF7, CPT1A, CPT1B, CPT1C, CPT2, CPTP, CPVL, CPXM1, CPXM2, CPZ, CR1, CR2, CRABP1, CRABP2, CRACD, CRACDL, CRACR2A, CRACR2B, CRADD, CRAMP1, CRAT, CRB1, CRB2
- CRB3, CRBN, CRCP, CRCT1, CREB1, CREB3, CREB3L1, CREB3L2, CREB3L3, CREB3L4, CREB5, CREBBP, CREBL2, CREBRF, CREBZF, CREG1, CREG2, CRELD1, CRELD2, CREM, CRH, CRHBP, CRIM1, CRIP1, CRIP2, CRIP3, CRIPT, CRISP1, CRISP2, CRISP3, CRISPLD1, CRISPLD2, CRK, CRKL, CRLF1, CRLF2, CRLF3, CRLS1, CRMP1, CRNKL1, CRNN, CROCC, CROCC2, CROCCP2, CROT, CRP, CRPPA, CRTAC1, CRTAM, CRTAP
- CRTC1, CRTC2, CRTC3, CRX, CRY1, CRY2, CRYAA, CRYAB, CRYBA1, CRYBA2, CRYBA4, CRYBB1, CRYBB2, CRYBB3, CRYBG1, CRYBG2, CRYBG3, CRYGA, CRYGB, CRYGC, CRYGD, CRYGS, CRYL1, CRYM, CRYZ, CRYZL1, CS, CSAD, CSDC2, CSDE1, CSE1L, CSF1, CSF1R, CSF2, CSF2RA, CSF2RB, CSF3, CSF3R, CSGALNACT1, CSGALNACT2, CSHL1, CSK, CSKMT, CSMD1, CSMD2, CSMD3, CSN1S1, CSN2, CSN3, CSNK1A1
- CSNK1A1L, CSNK1D, CSNK1E, CSNK1G1, CSNK1G2, CSNK1G3, CSNK2A1, CSNK2A2, CSNK2A2IP, CSNK2A3, CSNK2B, CSPG4, CSPG5, CSPP1, CSRNP1, CSRNP2, CSRNP3, CSRP1, CSRP2, CSRP3, CST1, CST2, CST3, CST4, CST5, CST6, CST7, CST8, CST9L, CSTA, CSTB, CSTF1, CSTF2, CSTF2T, CSTF3, CSTPP1, CT45A10, CT47A11, CT47B1, CT47C1, CT55, CT83, CTAG1B, CTAG2, CTAGE1, CTBP1, CTBP2, CTBS, CTC1, CTCF
- CTCFL, CTDNEP1, CTDP1, CTDSP1, CTDSP2, CTDSPL, CTDSPL2, CTF1, CTH, CTHRC1, CTIF, CTLA4, CTNNA1, CTNNA2, CTNNA3, CTNNAL1, CTNNB1, CTNNBIP1, CTNNBL1, CTNND1, CTNND2, CTNS, CTPS1, CTPS2, CTR9, CTRB1, CTRB2, CTRC, CTRL, CTSA, CTSB, CTSC, CTSD, CTSE, CTSF, CTSG, CTSH, CTSK, CTSL, CTSO, CTSS, CTSV, CTSW, CTSZ, CTTN, CTTNBP2, CTTNBP2NL, CTU1, CTU2, CUBN